SEPTIN7-DT (Homo sapiens): relations recorded in Comparative Toxicogenomics Database

SEPTIN7-DT is affected by propofol [PMID 35238236].